Curated chemical-gene interactions, Comparative Toxicogenomics Database
Organism: Sus scrofa

Effects on cell and tissue processes:
- the compound inhibits the reaction [lipopolysaccharide, Escherichia coli O111 B4 results in increased positive regulation of nitric oxide biosynthetic process], in Coronary Vessels (PMID 21375526)
- the compound inhibits the reaction [[lipopolysaccharide, Escherichia coli O111 B4 results in increased positive regulation of nitric oxide biosynthetic process] which results in increased abundance of Nitrites], in Coronary Vessels (PMID 21375526)
- the compound inhibits the reaction [lipopolysaccharide, Escherichia coli O111 B4 inhibits the reaction [15-Hydroxy-11 alpha,9 alpha-(epoxymethano)prosta-5,13-dienoic Acid results in increased positive regulation of vasoconstriction]], in Coronary Vessels (PMID 21375526)
- the compound inhibits the reaction [lipopolysaccharide, Escherichia coli O111 B4 inhibits the reaction [Potassium Chloride results in increased positive regulation of vasoconstriction]], in Coronary Vessels (PMID 21375526)
- the compound inhibits the reaction [lipopolysaccharide, Escherichia coli O111 B4 inhibits the reaction [TAC1 protein modified form inhibits the reaction [15-Hydroxy-11 alpha,9 alpha-(epoxymethano)prosta-5,13-dienoic Acid results in increased positive regulation of vasoconstriction]]], in Coronary Vessels (PMID 21375526)

Compound: quercetin 3-O-glucuronide (MeSH C443401)
